Text mining of the figure suggests these Homo sapiens genes: SRC, STAT3, IGF2BP3, VEGFC, CDH1

Caption: A mechanism graphic in this study. This study unveiled the mechanism wherein IGF2BP3 was overexpressed in human LUAD tissues, promoted cell migration and invasion, EMT, lymphangiogenesis, and lymph node metastasis by binding the m6A site of the 3′UTR region of SRC and maintaining its stability so as to activate STAT3 signaling pathway and promote VEGFC expression in LUAD
Paper: IGF2BP3 Triggers STAT3 Pathway by Stabilizing SRC RNA in an m6A‐Dependent Manner to Promote Lymphatic Metastasis in LUAD. Jiapei Ding, et al. Cancer Sci. 2025 Apr;116(4). PMC11967251, F7
Pathway figure: Mechanism graphic in this study
